MNXR159411: 2-lysophosphatidylethanolamine O-acyl transferase (18:1(9Z)/14:0)

Reaction: Phosphatidylethanolamine(18:1(9Z)/14:0) + CoA = tetradecanoyl-CoA + 1-Oleoylglycerophosphoethanolamine (Delta 9)
Not balanced or not checked.

The same reaction in each source database:
- BiGG LPEAT_OLE_MYRS_sn2_c (2-lysophosphatidylethanolamine O-acyl transferase (18:1(9Z)/14:0)): Coenzyme A + Phosphatidylethanolamine(18:1(9Z)/14:0) = Tetradecanoyl-CoA (n-C14:0CoA) + 1-Acyl-sn-glycero-3-phosphoethanolamine (n-C18:1)
